Polypeptide chain elongation in Pseudomonas paraeruginosa (strain DSM 24068 / PA7) (Pseudomonas aeruginosa (strain PA7))

Class: Protein biosynthesis

Member: Elongation factor P, gene efp (PSPA7_2304), UniProt A6V3N9
  Location: Cytoplasm
  Function: Involved in peptide bond synthesis. Stimulates efficient translation and peptide-bond synthesis on native or reconstituted 70S ribosomes in vitro. Probably functions indirectly by altering the affinity of the ribosome for aminoacyl-tRNA, thus increasing their reactivity as acceptors for peptidyl transferase.
  Evidence for the pathway: by sequence model
